Menaquinone biosynthesis in Ectopseudomonas oleovorans (Pseudomonas oleovorans)

Class: Quinol/quinone metabolism

Sub-pathway: menaquinol from 1,4-dihydroxy-2-naphthoate
Step 2 of 2: Ubiquinone/menaquinone biosynthesis C-methyltransferase UbiE, gene ubiE, UniProt Q9Z5E9, EC 2.1.1.163, 2.1.1.201
  a 2-demethylmenaquinol + S-adenosyl-L-methionine = a menaquinol + S-adenosyl-L-homocysteine + H(+) [RHEA:42640]
  a 2-methoxy-6-(all-trans-polyprenyl)benzene-1,4-diol + S-adenosyl-L-methionine = a 5-methoxy-2-methyl-3-(all-trans-polyprenyl)benzene-1,4-diol + S-adenosyl-L-homocysteine + H(+) [RHEA:28286]
  Function: Methyltransferase required for the conversion of demethylmenaquinol (DMKH2) to menaquinol (MKH2) and the conversion of 2-polyprenyl-6-methoxy-1,4-benzoquinol (DDMQH2) to 2-polyprenyl-3-methyl-6-methoxy-1,4-benzoquinol (DMQH2).
